Caption: Differentially expressed genes (DEGs) mapped to key metabolic pathways associated with leaf color change in Parrotia subaequalis. Panels show DEGs involved in (a) starch and sucrose metabolism, (b) photosynthesis, and (c) carbon metabolism during four developmental stages (S1–S4). Gene expression levels are visualized using log2 fold-change heatmaps across the stages. In starch and sucrose metabolism (a), up-regulated genes included SUS (sucrose synthase), UGP (UDP-glucose pyrophosphorylase), and treZ (malto-oligosyltrehalose trehalohydrolase), corresponding to increased D-glucose accumulation. In photosynthesis (b), expression changes were observed in PSB28 (photosystem II reaction center protein 28) and PSA (photosystem I subunit A), indicating shifts in light-harvesting complex activity. In carbon metabolism (c), SCO2 (cytochrome c oxidase synthesis homolog) and PDH (pyruvate dehydrogenase) were differentially expressed, reflecting modifications in mitochondrial energy pathways and carbon flux. Red and green colors represent up-regulation and down-regulation, respectively, across leaf stages S1 to S4
Paper: The Scarlet Alchemy of Survival: Integrated Transcriptomic and Metabolomic Analysis of Leaf Coloration in Endangered Parrotia subaequalis. Lifang Zhang, et al. Plants (Basel). 2025 Aug;14(15). PMC12348515, F5
Pathway figure: Differentially expressed genes (DEGs) mapped to key metabolic pathways associated with leaf color change in Parrotia subaequalis
